EC 2.7.11.1: non-specific serine/threonine protein kinase (BRENDA) (part 12 of 28)
Names used in Homo sapiens: Ste20-related protein kinase [Yan 2007]; PKN1 [Haraga 2006]; protein kinase N1 [Haraga 2006]; protein serine/threonine kinase [Laramas 2007]; casein kinase I [Price 2006]; the enzyme belongs to the CKI family of serine/threonine protein kinases [Price 2006]; casein kinase 1 [Hanger 2007, Cheong 2011, Cerda 2015a, Cerda 2015b]; CK1 [Hanger 2007, Cheong 2011, Cerda 2015a, Cerda 2015b]; glycogen synthase kinase-3beta [Hanger 2007]; cf. EC 2.7.11.26 [Hanger 2007]; Tau-tubulin kinase 1 [Hanger 2007]; protein kinase B/Akt [Foster 2006]; Akt-1 [Akita 2008]; serine-threonine kinase [Akita 2008, Yoo 2008, Kotliarova 2008, Enomoto 2008, Keshwani 2008]; AKT [Mills 2008, Cozzone 2008, Lin C.; Tsai S.C.; Tseng M.T.; Peng S.F.; Kuo S.C.; Lin M.W.; Hsu Y.M.; Lee M.R.; Amagaya S.; Huang W.W.; Wu T.S.; Yang J.S. 2013]; protein kinas B [Mills 2008]; protein kinase B [Cozzone 2008]; p-AKT [Oh 2008]; protein kinase C [Oh 2008]; STK38 [Enomoto 2008, Fukasawa 2015a, Fukasawa 2015b]; serine-threonine protein kinase [Ragan 2008]; S6K1alphaII [Keshwani 2008]; CDK2 [Chen 2008]; cyclin-dependent kinase 2 [Chen 2008]; PKA [Brown 2010]; protein kinase A [Brown 2010]; DAP-kinase [Bialik 2010]; Cdc7 kinase [Swords 2010, Dick 2020]; leucine-rich repeat kinase 2 [Anand 2009]; LRRK2 [Anand 2009]; ZIP kinase [Bi 2009]; ZIPK [Bi 2009]; serine/threonine kinase 11 [Lee 2010]; Aurora A [Aliagas-Martin 2009]; PKD1 [Eiseler 2009]; protein kinase D1 [Eiseler 2009]; ULK3 [Maloverjan 2010]; CK1delta [Cheong 2011, Greer 2014b, Meng 2019, Karthikeyan 2017]; CK1epsilon [Cheong 2011]; CK1gamma [Cheong 2011]; LKB1 [Calamaras 2012]; Pim-2 [Asano 2011]; phosphatidylinositol 3-kinase [Matheny 2016]; PI3K [Matheny 2016, Watson 2016, Thomas 2013]; serine threonine tyrosine kinase 1 [Hu 2015]; STYK1 [Hu 2015]; MLK4 [Kim 2016]; nuclear Dbf2-related 1 [Fukasawa 2015a]; serine/threonine kinase 38 [Fukasawa 2015a]; phosphoinositide 3-kinase [Watson 2016, Thomas 2013]; PI3Kgamma [Watson 2016]; ataxia- and Rad3-related [Sommer 2013]; ataxia-telangiectasia mutated [Sommer 2013, Rozpedek 2019]; ATM [Sommer 2013, Rozpedek 2019]; ATR [Sommer 2013, Rozpedek 2019]; DNA-dependent protein kinase catalytic subunit [Sommer 2013]; DNA-PKcs [Sommer 2013]; phosphatidylinositol 3-kinase-related kinase [Sommer 2013]; PIKK [Sommer 2013]; SMG-1 [Sommer 2013]; suppressor of morphogenesis in genitalia-1 [Sommer 2013]; PI3Kdelta [Somoza 2015]; p110alpha [Thomas 2013]; PIM1 [An 2013a, An 2013b]; BRAF [Aramini 2015]
Names used in Homo sapiens: serine/threonine-protein kinase [Aramini 2015, Chai 2015a]; RAF1 [Chai 2015a, Chai 2015b]; serine-threonine kinase 38 [Fukasawa 2015b]; casein kinase 1delta [Greer 2014b]; Pim1 serine/threonine kinase [An 2013b]; serine/ [An 2013b]; threonine Pim kinase [An 2013b]; RAF proto-oncogene serine/threonine-protein kinase [Chai 2015b]; casein kinase 2alpha [Kim 2020]; Cdk5 [Roach 2018]; cyclin-dependent kinase 5 [Roach 2018]; casein kinase 1 delta [Meng 2019, Karthikeyan 2017]; testis-specific serine/threonine kinase 2 [Hawkinson 2017]; TSSK2 [Hawkinson 2017]; Ataxia-telangiectasia and Rad3-Related [Rozpedek 2019]; PERK [Rozpedek 2019]; serine/threonine protein kinase R (PKR)-like endoplasmic reticulum kinase [Rozpedek 2019]; p21-activated kinase 4 [Su 2020]; casein kinase-2 [Majumdar 2017]; CK-2alpha [Majumdar 2017]

References:
[Yan 2007] Yan, Y.; Nguyen, H.; Dalmasso, G.; Sitaraman, S.V.; Merlin, D. Cloning and characterization of a new intestinal inflammation-associated colonic epithelial Ste20-related protein kinase isoform (2007), Biochim. Biophys. Acta, 1769, 106-116.
[Haraga 2006] Haraga, A.; Miller, S.I. A Salmonella type III secretion effector interacts with the mammalian serine/threonine protein kinase PKN1 (2006), Cell. Microbiol., 8, 837-846.
[Laramas 2007] Laramas, M.; Pasquier, D.; Filhol, O.; Ringeisen, F.; Descotes, J.L.; Cochet, C. Nuclear localization of protein kinase CK2 catalytic subunit (CK2alpha) is associated with poor prognostic factors in human prostate cancer (2007), Eur. J. Cancer, 43, 928-934.
[Price 2006] Price, M.A. CKI, there's more than one: casein kinase I family members in Wnt and Hedgehog signaling (2006), Genes Dev., 20, 399-410.
[Hanger 2007] Hanger, D.P.; Byers, H.L.; Wray, S.; Leung, K.Y.; Saxton, M.J.; Seereeram, A.; Reynolds, C.H.; Ward, M.A.; Anderton, B.H. Novel phosphorylation sites in tau from Alzheimer brain support a role for casein kinase 1 in disease pathogenesis (2007), J. Biol. Chem., 282, 23645-23654.
[Foster 2006] Foster, K.S.; McCrary, W.J.; Ross, J.S.; Wright, C.F. Members of the hSWI/SNF chromatin remodeling complex associate with and are phosphorylated by protein kinase B/Akt (2006), Oncogene, 25, 4605-4612.
[Akita 2008] Akita, S.; Umezawa, N.; Kato, N.; Higuchi, T. Array-based fluorescence assay for serine/threonine kinases using specific chemical reaction (2008), Bioorg. Med. Chem., 16, 7788-7794.
[Yoo 2008] Yoo, J.H.; Yoo, J.H.; Choi, Y.J.; Kang, J.G.; Sun, Y.K.; Ki, C.S.; Lee, K.A.; Choi, J.R. A novel de novo mutation in the serine-threonine kinase STK11 gene in a Korean patient with Peutz-Jeghers syndrome (2008), BMC Med. genet., 9, 44.
[Kotliarova 2008] Kotliarova, S.; Pastorino, S.; Kovell, L.C.; Kotliarov, Y.; Song, H.; Zhang, W.; Bailey, R.; Maric, D.; Zenklusen, J.C.; Lee, J.; Fine, H.A. Glycogen synthase kinase-3 inhibition induces glioma cell death through c-MYC, nuclear factor-kappaB, and glucose regulation (2008), Cancer Res., 68, 6643-6651.
[Mills 2008] Mills, S.J.; Vandeput, F.; Trusselle, M.N.; Safrany, S.T.; Erneux, C.; Potter, B.V. Benzene polyphosphates as tools for cell signalling: inhibition of inositol 1,4,5-trisphosphate 5-phosphatase and interaction with the pH domain of protein kinase Balpha (2008), ChemBioChem, 9, 1757-1766.
[Cozzone 2008] Cozzone, D.; Froejdoe, S.; Disse, E.; Debard, C.; Laville, M.; Pirola, L.; Vidal, H. Isoform-specific defects of insulin stimulation of Akt/protein kinase B (PKB) in skeletal muscle cells from type 2 diabetic patients (2008), Diabetologia, 51, 512-521.
[Oh 2008] Oh, Y.; Herbst, R.S.; Burris, H.; Cleverly, A.; Musib, L.; Lahn, M.; Bepler, G. Enzastaurin, an oral serine/threonine kinase inhibitor, as second- or third-line therapy of non-small-cell lung cancer (2008), J. Clin. Oncol., 26, 1135-1141.
[Enomoto 2008] Enomoto, A.; Kido, N.; Ito, M.; Morita, A.; Matsumoto, Y.; Takamatsu, N.; Hosoi, Y.; Miyagawa, K. Negative regulation of MEKK1/2 signaling by serine-threonine kinase 38 (STK38) (2008), Oncogene, 27, 1930-1938.
[Ragan 2008] Ragan, T.J.; Ross, D.B.; Keshwani, M.M.; Harris, T.K. Expression, purification, and characterization of a structurally disordered and functional C-terminal autoinhibitory domain (AID) of the 70 kDa 40S ribosomal protein S6 kinase-1 (S6K1) (2008), Protein Expr. Purif., 57, 271-279.
[Keshwani 2008] Keshwani, M.M.; Ross, D.B.; Ragan, T.J.; Harris, T.K. Baculovirus-mediated expression, purification, and characterization of a fully activated catalytic kinase domain construct of the 70 kDa 40S ribosomal protein S6 kinase-1 alphaII isoform (S6K1alphaII) (2008), Protein Expr. Purif., 58, 32-41.
[Chen 2008] Chen, H.; Van Duyne, R.; Zhang, N.; Kashanchi, F.; Zeng, C. A novel binding pocket of cyclin-dependent kinase 2 (2008), Proteins, 74, 122-132.
[Brown 2010] Brown, D.A.; Yule, D.I. Protein kinase A regulation of P2X(4) receptors: Requirement for a specific motif in the C-terminus (2010), Biochim. Biophys. Acta, 1803, 275-287.
[Bialik 2010] Bialik, S.; Kimchi, A. Lethal weapons: DAP-kinase, autophagy and cell death DAP-kinase regulates autophagy (2010), Curr. Opin. Cell Biol., 22, 199-205.
[Swords 2010] Swords, R.; Mahalingam, D.; ODwyer, M.; Santocanale, C.; Kelly, K.; Carew, J.; Giles, F. Cdc7 kinase - a new target for drug development (2010), Eur. J. Cancer, 46, 33-40.
[Anand 2009] Anand, V.S.; Reichling, L.J.; Lipinski, K.; Stochaj, W.; Duan, W.; Kelleher, K.; Pungaliya, P.; Brown, E.L.; Reinhart, P.H.; Somberg, R.; Hirst, W.D.; Riddle, S.M.; Braithwaite, S.P. Investigation of leucine-rich repeat kinase 2: enzymological properties and novel assays (2009), FEBS J., 276, 466-478.
[Bi 2009] Bi, J.; Lau, S.H.; Hu, L.; Rao, H.L.; Liu, H.B.; Zhan, W.H.; Chen, G.; Wen, J.M.; Wang, Q.; Li, B.; Guan, X.Y. Downregulation of ZIP kinase is associated with tumor invasion, metastasis and poor prognosis in gastric cancer (2009), Int. J. Cancer, 124, 1587-1593.
[Lee 2010] Lee, C.H.; Liu, C.M.; Wen, C.C.; Chang, S.M.; Hwu, H.G. Genetic copy number variants in sib pairs both affected with schizophrenia (2010), J. Biomed. Sci., 17, 2-2.
[Aliagas-Martin 2009] Aliagas-Martin, I.; Burdick, D.; Corson, L.; Dotson, J.; Drummond, J.; Fields, C.; Huang, O.W.; Hunsaker, T.; Kleinheinz, T.; Krueger, E.; Liang, J.; Moffat, J.; Phillips, G.; Pulk, R.; Rawson, T.E.; Ultsch, M.; Walker, L.; Wiesmann, C.; Zhang, B.; Zhu, B.Y.; Cochran, A.G. A class of 2,4-bisanilinopyrimidine Aurora A inhibitors with unusually high selectivity against Aurora B (2009), J. Med. Chem., 52, 3300-3307.
[Eiseler 2009] Eiseler, T.; Doeppler, H.; Yan, I.K.; Kitatani, K.; Mizuno, K.; Storz, P. Protein kinase D1 regulates cofilin-mediated F-actin reorganization and cell motility via slingshot (2009), Nat. Cell Biol., 11, 545-556.
[Maloverjan 2010] Maloverjan, A.; Piirsoo, M.; Michelson, P.; Kogerman, P.; Osterlund, T. Identification of a novel serine/threonine kinase ULK3 as a positive regulator of Hedgehog pathway (2010), Exp. Cell Res., 316, 627-637.
[Cheong 2011] Cheong, J.; Virshup, D. Casein kinase 1: complexity in the family (2011), Int. J. Biochem. Cell Biol., 43, 465-469.
[Lin C.; Tsai S.C.; Tseng M.T.; Peng S.F.; Kuo S.C.; Lin M.W.; Hsu Y.M.; Lee M.R.; Amagaya S.; Huang W.W.; Wu T.S.; Yang J.S. 2013] Lin C.; Tsai S.C.; Tseng M.T.; Peng S.F.; Kuo S.C.; Lin M.W.; Hsu Y.M.; Lee M.R.; Amagaya S.; Huang W.W.; Wu T.S.; Yang J.S. AKT serine/threonine protein kinase modulates baicalin-triggered autophagy in human bladder cancer T24 cells (2013), Int. J. Oncol., 42, 993-1000.
[Calamaras 2012] Calamaras, T.; Lee, C.; Lan, F.; Ido, Y.; Siwik, D.; Colucci, W. Post-translational modification of serine/threonine kinase LKB1 via adduction of the reactive lipid species 4-hydroxy-trans-2-nonenal (HNE) at lysine residue 97 directly inhibits kinase activity (2012), J. Biol. Chem., 287, 42400-42406.
[Asano 2011] Asano, J.; Nakano, A.; Oda, A.; Amou, H.; Hiasa, M.; Takeuchi, K.; Miki, H.; Nakamura, S.; Harada, T.; Fujii, S.; Kagawa, K.; Endo, I.; Yata, K.; Sakai, A.; Ozaki, S.; Matsumoto, T.; Abe, M. The serine/threonine kinase Pim-2 is a novel anti-apoptotic mediator in myeloma cells (2011), Leukemia, 25, 1182-1188.
[Matheny 2016] Matheny, R.W.; Geddis, A.V.; Abdalla, M.N.; Leandry, L.A. Phosphatidylinositol 3-kinase p110alpha mediates phosphorylation of AMP-activated protein kinase in myoblasts (2016), Biochem. Biophys. Res. Commun., 469, 1117-1122.
[Hu 2015] Hu, L.; Chen, H.; Cai, J.; Zhang, Y.; Qi, C.; Gong, H.; Zhai, Y.; Fu, H.; Yang, G.; Gao, C. Serine threonine tyrosine kinase 1 is a potential prognostic marker in colorectal cancer (2015), BMC Cancer, 15, 246.
[Kim 2016] Kim, S.; Ezhilarasan, R.; Phillips, E.; Gallego-Perez, D.; Sparks, A.; Taylor, D.; Ladner, K.; Furuta, T.; Sabit, H.; Chhipa, R.; Cho, J.; Mohyeldin, A.; Beck, S.; Kurozumi, K.; Kuroiwa, T.; Iwata, R.; Asai, A.; Kim, J.; Sulman, E.; Cheng, S.; Lee, L.; Na Serine/threonine kinase MLK4 determines mesenchymal identity in glioma stem cells in an NF-kappaB-dependent manner (2016), Cancer Cell, 29, 201-213.
[Fukasawa 2015a] Fukasawa, T.; Enomoto, A.; Miyagawa, K. Serine-threonine kinase 38 regulates CDC25A stability and the DNA damage-induced G2/M checkpoint (2015), Cell. Signal., 27, 1569-1575.
[Watson 2016] Watson, L.J.; Alexander, K.M.; Mohan, M.L.; Bowman, A.L.; Mangmool, S.; Xiao, K.; Naga Prasad, S.V.; Rockman, H.A. Phosphorylation of Src by phosphoinositide 3-kinase regulates beta-adrenergic receptor-mediated EGFR transactivation (2016), Cell. Signal., 28, 1580-1592.
[Sommer 2013] Sommer, L.; Schaad, M.; Dames, S. NMR- and circular dichroism-monitored lipid binding studies suggest a general role for the FATC domain as membrane anchor of phosphatidylinositol 3-kinase-related kinases (PIKK) (2013), J. Biol. Chem., 288, 20046-20063.
[Somoza 2015] Somoza, J.R.; Koditek, D.; Villasenor, A.G.; Novikov, N.; Wong, M.H.; Liclican, A.; Xing, W.; Lagpacan, L.; Wang, R.; Schultz, B.E.; Papalia, G.A.; Samuel, D.; Lad, L.; McGrath, M.E. Structural, biochemical, and biophysical characterization of idelalisib binding to phosphoinositide 3-kinase delta (2015), J. Biol. Chem., 290, 8439-8446.
[Cerda 2015a] Cerda, O.; Caceres, M.; Park, K.; Leiva-Salcedo, E.; Romero, A.; Varela, D.; Trimmer, J.; Stutzin, A. Casein kinase-mediated phosphorylation of serine 839 is necessary for basolateral localization of the Ca2+-activated non-selective cation channel TRPM4 (2015), Pflugers Arch., 467, 1723-1732.
[Thomas 2013] Thomas, D.; Powell, J.A.; Green, B.D.; Barry, E.F.; Ma, Y.; Woodcock, J.; Fitter, S.; Zannettino, A.C.; Pitson, S.M.; Hughes, T.P.; Lopez, A.F.; Shepherd, P.R.; Wei, A.H.; Ekert, P.G.; Guthridge, M.A. Protein kinase activity of phosphoinositide 3-kinase regulates cytokine-dependent cell survival (2013), PLoS Biol., 11, e1001515.
[An 2013a] An, N.; Lin, Y.; Mahajan, S.; Kellner, J.; Wang, Y.; Li, Z.; Kraft, A.; Kang, Y. Pim1 serine/threonine kinase regulates the number and functions of murine hematopoietic stem cells (2013), Stem Cells, 31, 1202-1212.
[Aramini 2015] Aramini, J.; Vorobiev, S.; Tuberty, L.; Janjua, H.; Campbell, E.; Seetharaman, J.; Su, M.; Huang, Y.; Acton, T.; Xiao, R.; Tong, L.; Montelione, G. The RAS-binding domain of human BRAF protein serine/threonine kinase exhibits allosteric conformational changes upon binding HRAS (2015), Structure, 23, 1382-1393.
[Chai 2015a] Chai, J.; Wang, S.; Han, D.; Dong, W.; Xie, C.; Guo, H. MicroRNA-455 inhibits proliferation and invasion of colorectal cancer by targeting RAF proto-oncogene serine/threonine-protein kinase (2015), Tumor Biol., 36, 1313-1321.
[Fukasawa 2015b] Fukasawa, T.; Enomoto, A.; Miyagawa, K. Serine-threonine kinase 38 regulates CDC25A stability and the DNA damage-induced G2/M checkpoint (2015), Cell. Signal., 27, 1569-1575 .
[Greer 2014b] Greer, Y.; Westlake, C.; Gao, B.; Bharti, K.; Shiba, Y.; Xavier, C.; Pazour, G.; Yang, Y.; Rubin, J. Casein kinase 1delta functions at the centrosome and Golgi to promote ciliogenesis (2014), Mol. Biol. Cell, 25, 1629-1640 .
[Cerda 2015b] Cerda, O.; Caceres, M.; Park, K.; Leiva-Salcedo, E.; Romero, A.; Varela, D.; Trimmer, J.; Stutzin, A. Casein kinase-mediated phosphorylation of serine 839 is necessary for basolateral localization of the Ca2+-activated non-selective cation channel TRPM4 (2015), Pflugers Arch., 467, 1723-1732 .
[An 2013b] An, N.; Lin, Y.; Mahajan, S.; Kellner, J.; Wang, Y.; Li, Z.; Kraft, A.; Kang, Y. Pim1 serine/threonine kinase regulates the number and functions of murine hematopoietic stem cells (2013), Stem Cells, 31, 1202-1212 .
[Chai 2015b] Chai, J.; Wang, S.; Han, D.; Dong, W.; Xie, C.; Guo, H. MicroRNA-455 inhibits proliferation and invasion of colorectal cancer by targeting RAF proto-oncogene serine/threonine-protein kinase (2015), Tumor Biol., 36, 1313-1321 .
[Kim 2020] Kim, H.; Han, Y.; Lee, J.; Lee, S. Casein kinase 2alpha enhances 5-fluorouracil resistance in colorectal cancer cells by inhibiting endoplasmic reticulum stress (2020), Anticancer Res., 40, 1419-1426 .
[Roach 2018] Roach, B.; Ngo, J.; Limso, C.; Oloja, K.; Bhandari, D. Identification and characterization of a novel phosphoregulatory site on cyclin-dependent kinase 5 (2018), Biochem. Biophys. Res. Commun., 504, 753-758 .
[Meng 2019] Meng, Z.; Böhm, T.; Xu, P.; Henne-Bruns, D.; Peifer, C.; Witt, L.; Knippschild, U.; Bischof, J. Kinase activity of casein kinase 1 delta (CK1delta) is modulated by protein kinase Calpha (PKCalpha) by site-specific phosphorylation within the kinase domain of CK1delta (2019), Biochim. Biophys. Acta Proteins Proteom., 1867, 710-721 .
[Karthikeyan 2017] Karthikeyan, C.; Jharia, P.; Waiker, D.; Nusbaum, A.; Amawi, H.; Kirwen, E.; Christman, R.; Arudra, S.; Meijer, L.; Tiwari, A.; Trivedi, P. N-(1H-Pyrazol-3-yl)quinazolin-4-amines as a novel class of casein kinase 1delta/epsion inhibitors synthesis, biological evaluation and molecular modeling studies (2017), Bioorg. Med. Chem. Lett., 27, 2663-2667 .
[Hawkinson 2017] Hawkinson, J.; Sinville, R.; Mudaliar, D.; Shetty, J.; Ward, T.; Herr, J.; Georg, G. Potent pyrimidine and pyrrolopyrimidine inhibitors of testis-specific serine/threonine kinase 2 (TSSK2) (2017), ChemMedChem, 12, 1857-1865 .
[Rozpedek 2019] Rozpedek, W.; Pytel, D.; Nowak-Zdunczyk, A.; Lewko, D.; Wojtczak, R.; Diehl, J.; Majsterek, I. Breaking the DNA damage response via serine/threonine kinase inhibitors to improve cancer treatment (2019), Curr. Med. Chem., 26, 1425-1445 .
[Su 2020] Su, Y.; Song, P.; Wang, H.; Hu, B.; Wang, J.; Cheng, M. Precise design of highly isoform-selective p21-activated kinase 4 inhibitors computational insights into the selectivity mechanism through molecular dynamics simulation and binding free energy calculation (2020), J. Biomol. Struct. Dyn., 38, 3825-3837 .
[Majumdar 2017] Majumdar, A.; Ahmad, F.; Sheikh, T.; Bhagat, R.; Pathak, P.; Joshi, S.; Seth, P.; Tandon, V.; Tripathi, M.; Saratchandra, P.; Sarkar, C.; Sen, E. miR-217-casein kinase-2 cross talk regulates ERK activation in ganglioglioma (2017), J. Mol. Med., 95, 1215-1226 .
[Dick 2020] Dick, S.; Federico, S.; Hughes, S.; Pye, V.; OReilly, N.; Cherepanov, P. Structural basis for the activation and target site specificity of CDC7 kinase (2020), Structure, 28, 954-962.e4 .